Organism: Homo sapiens
Source: UniProt tissue, tissue

Members (17):
1. AKT1, ARMC12, CREB3L4, CSAG2, DAB2IP, DMRT1, FOLH1, GREB1, HEMGN, HMGN2P46, PATE1, PIWIL1, PRSS55, STK4, TMEM33, USP7, XAGE1B

Category: Prostate cancer